# C8x-C8y:*-X:C8x+C8y-C8x+C8y
KEGG reaction class RC00949 (atom-type changes at the reaction centre, the different atoms and the matched atoms)

## Substrate-product pairs
  L-Tryptophan / 7-Chloro-L-tryptophan
  L-Tyrosine / 3-Iodo-L-tyrosine
  4-Hydroxybenzoate / 3-Bromo-4-hydroxybenzoate
  3,4-Dihydroxybenzoate / 3-Bromo-4,5-dihydroxybenzoate
  Hydroquinone / Chlorohydroquinone
  3,5-Diiodo-L-tyrosine / 3-Iodo-L-tyrosine
  Thyroxine / Triiodothyronine
  Thyroxine / 3,3',5'-Triiodo-L-thyronine
  2,4-Dichlorophenoxyacetate / 4-Chlorophenoxyacetate
  4-Chlorobenzoyl-CoA / 2,4-Dichlorobenzoyl-CoA
  Tetracycline / Chlortetracycline
  1,2,4-Trichlorobenzene / 1,4-Dichlorobenzene
  2,5-Dichlorohydroquinone / Chlorohydroquinone
  Tetrabromobisphenol A / Tribromobisphenol A
  Tribromobisphenol A / Dibromobisphenol A
  Dibromobisphenol A / Monobromobisphenol A
  Monobromobisphenol A / Bisphenol A
  2,4-Dichloroaniline / 4-Chloroaniline
  [Thyroglobulin]-3,5-diiodo-L-tyrosine / [Thyroglobulin]-3-iodo-L-tyrosine
  [Thyroglobulin]-3-iodo-L-tyrosine / [Thyroglobulin]-L-tyrosine
  7-Chloro-L-tryptophan / 6,7-Dichloro-L-tryptophan
  (S)-3-Chloro-beta-tyrosyl-[pcp] / (S)-beta-Tyrosyl-[pcp]
  Aminopyrrolnitrin / Monodechloroaminopyrrolnitrin
  5-Chloro-1H-pyrrole-2-carbonyl-[peptidyl-carrier protein] / 4,5-Dichloro-1H-pyrrole-2-carbonyl-[peptidyl-carrier protein]
  5-Bromo-1H-pyrrole-2-carbonyl-[peptidyl-carrier protein] / 4,5-Dibromo-1H-pyrrole-2-carbonyl-[peptidyl-carrier protein]

## Reactions
  Hydroiodic acid + 3-Iodo-L-tyrosine <=> Iodine + L-Tyrosine (R03539)
  Thyroxine + Reduced acceptor <=> Triiodothyronine + Iodide + Acceptor + H+ (R03734)
  Hydroiodic acid + 3,5-Diiodo-L-tyrosine <=> 3-Iodo-L-tyrosine + Iodine (R03973)
  Hydrochloric acid + Hydroquinone + Glutathione disulfide <=> Chlorohydroquinone + 2 Glutathione (R05267)
  2,5-Dichlorohydroquinone + 2 Glutathione <=> Chlorohydroquinone + Glutathione disulfide + Hydrochloric acid (R05269)
  4-Chlorobenzoyl-CoA + Hydrochloric acid + NADP+ <=> 2,4-Dichlorobenzoyl-CoA + NADPH + H+ (R05276)
  2,4-Dichlorophenoxyacetate + H+ + 2 e- <=> 4-Chlorophenoxyacetate + Cl- (R05505)
  1,2,4-Trichlorobenzene <=> 1,4-Dichlorobenzene (R06849)
  Tetrabromobisphenol A <=> Tribromobisphenol A + Hydrobromic acid (R06876)
  Tribromobisphenol A <=> Dibromobisphenol A + Hydrobromic acid (R06877)
  Dibromobisphenol A <=> Monobromobisphenol A + Hydrobromic acid (R06878)
  Monobromobisphenol A <=> Bisphenol A + Hydrobromic acid (R06879)
  3,3',5'-Triiodo-L-thyronine + Iodide + Acceptor + H+ <=> Thyroxine + Reduced acceptor (R07230)
  2,4-Dichloroaniline + 2 H+ <=> 4-Chloroaniline + Hydrochloric acid (R07794)
  [Thyroglobulin]-L-tyrosine + Iodine <=> [Thyroglobulin]-3-iodo-L-tyrosine + Hydroiodic acid (R08520)
  [Thyroglobulin]-3-iodo-L-tyrosine + Iodine <=> [Thyroglobulin]-3,5-diiodo-L-tyrosine + Hydroiodic acid (R08521)
  L-Tyrosine + NADP+ + Iodide <=> 3-Iodo-L-tyrosine + NADPH (R09521)
  3-Iodo-L-tyrosine + NADP+ + Iodide <=> 3,5-Diiodo-L-tyrosine + NADPH (R09522)
  L-Tryptophan + FADH2 + Cl- + Oxygen + H+ <=> 7-Chloro-L-tryptophan + FAD + 2 H2O (R09570)
  Monodechloroaminopyrrolnitrin + FADH2 + Cl- + Oxygen + H+ <=> Aminopyrrolnitrin + FAD + 2 H2O (R11106)
  (S)-beta-Tyrosyl-[pcp] + FADH2 + Cl- + Oxygen + H+ <=> (S)-3-Chloro-beta-tyrosyl-[pcp] + FAD + 2 H2O (R11368)
  Tetracycline + FADH2 + Cl- + Oxygen + H+ <=> Chlortetracycline + FAD + 2 H2O (R11478)
  4-Hydroxybenzoate + NADPH + Bromide + Oxygen + 2 H+ <=> 3-Bromo-4-hydroxybenzoate + NADP+ + 2 H2O (R12015)
  3,4-Dihydroxybenzoate + NADPH + Bromide + Oxygen + 2 H+ <=> 3-Bromo-4,5-dihydroxybenzoate + NADP+ + 2 H2O (R12019)
  5-Chloro-1H-pyrrole-2-carbonyl-[peptidyl-carrier protein] + FADH2 + Cl- + Oxygen <=> 4,5-Dichloro-1H-pyrrole-2-carbonyl-[peptidyl-carrier protein] + FAD + 2 H2O (R12022)
  5-Bromo-1H-pyrrole-2-carbonyl-[peptidyl-carrier protein] + FADH2 + Bromide + Oxygen <=> 4,5-Dibromo-1H-pyrrole-2-carbonyl-[peptidyl-carrier protein] + FAD + 2 H2O (R12028)
  7-Chloro-L-tryptophan + FADH2 + Cl- + Oxygen + H+ <=> 6,7-Dichloro-L-tryptophan + FAD + 2 H2O (R12034)

## Pathways
  Tetracycline biosynthesis (rn00253)
  Tyrosine metabolism (rn00350)
  Chlorocyclohexane and chlorobenzene degradation (rn00361)
  Bisphenol degradation (rn00363)
  Fluorobenzoate degradation (rn00364)
  Staurosporine biosynthesis (rn00404)
  Biosynthesis of type II polyketide products (rn01057)
  Biosynthesis of enediyne antibiotics (rn01059)
  Metabolic pathways (rn01100)
  Biosynthesis of secondary metabolites (rn01110)
  Microbial metabolism in diverse environments (rn01120)

## Orthologs
  thyroid peroxidase [EC:1.11.1.8] (K00431)
  tetracycline 7-halogenase / FADH2 O2-dependent halogenase [EC:1.14.19.49 1.14.19.-] (K14257)
  tryptophan 7-halogenase [EC:1.14.19.9] (K14266)
  2,5-dichlorohydroquinone reductive dechlorinase [EC:2.5.1.-] (K15239)
  FAD-dependent halogenase [EC:1.14.19.-] (K16431)
  flavin reductase (K21185)
